# Small t antigen (gene (REFSEQ) JC POLYOMAVIRUS; HYPOTHETICAL PROTEIN, UniProt P03083, HMDBP12785); also called ST, ST-AG

Organism: JC polyomavirus
Specific function: Promotes efficient viral genome replication by accelerating both G1 and S phase progression of the cell cycle. Inhibits host PP2A by binding to the A subunit, thereby displacing lower affinity regulatory B subunit. Inactivation of PP2A in turn results in the transactivation of cyclin A and cyclin D1 promoters. Late during the infection cycle, ST may induce dephosphorylation of host MTOR, leading to the inhibition of cap-dependent translation. May establish and maintain high levels of viral genomes during persistent infection in cell culture.
Domains: Papo_T_antigen (PF02380)

## Associated metabolites
Cyclin D1

## Gene Ontology
Biological process: viral reproduction
Cellular component: host cell nucleus; host cell cytoplasm
Molecular function: metal ion binding

## References
PMID 6086957, PMID 6304771